MNXR204109: reaction in the MetaNetX namespace

Reaction: N-acetyl-L-isoleucine (MNXM1368467) [side 1] = N-acetyl-L-isoleucine (MNXM1368467) [side 2]
Mass and charge balanced. Transport between compartments.

The same reaction in each source database:
- VMH ACILEte: Acetyl Isoleucine (Chemspider Id: 9964364) [cytosol] => Acetyl Isoleucine (Chemspider Id: 9964364) [extracellular]
- VMH ACILEtm: Acetyl Isoleucine (Chemspider Id: 9964364) [mitochondrion] => Acetyl Isoleucine (Chemspider Id: 9964364) [cytosol]
